Reaction: Pimpinellin = angelicin
Not balanced or not checked.
Compounds:
- Pimpinellin (MNXM12698; chebi:8213), C13H10O5, charge 0, SMILES COC1=C2C=CC(=O)OC2=C2C=COC2=C1OC
- angelicin (MNXM3913; chebi:28928), C11H6O3, charge 0, SMILES O=C1C=CC2=CC=C3OC=CC3=C2O1

The same reaction in each source database:
- MetaCyc: angelicin = pimpinellin
- ModelSEED: Angelicin = Pimpinellin

Names: RXN-9691.c

Source identifiers: MetaCyc RXN-9691, ModelSEED rxn25771
MetaNetX MNXR122940
